Pathway figure: Gene Expression Profiling of Preovulatory Follicle in the Buffalo Cow: Effects of Increased IGF-I Concentration on Periovulatory Events
Paper: Gene Expression Profiling of Preovulatory Follicle in the Buffalo Cow: Effects of Increased IGF-I Concentration on Periovulatory Events. Jyotsna U. Rao, et al. PLoS One. 2011;6(6):e20754. PMC3119055, F4
Possible Homo sapiens genes, matched automatically to the figure's text: PLAT, PAPPA, FRZB, FOXO1, PLAU, FHL2, RGS16, EGFR, DBI, IGF2R

Caption: The network is displayed graphically as nodes (genes/gene products) and edges (biological relationship between nodes). The node colour intensity indicates the fold change expression of genes; with red representing up-regulation, and green down-regulation of genes between −2 vs. 1 h post peak LH surge in granulosa cells. The fold change value for individual gene is indicated under each node. The shapes of nodes indicate the functional class of the gene product and the lines indicate the type of interaction.
